Tbc1d15 (MGI:MGI:1913937)
GO-CAM causal activity model. Organism: Mus musculus.

Other statements:
- Tbc1d15 (located in extracellular region) [direct assay: PMID 10714688]
- Tbc1d15 (located in mitochondrion (part of brain)) [high throughput direct assay: PMID 14651853]
- Tbc1d15 (located in mitochondrion (part of heart)) [high throughput direct assay: PMID 14651853]
- Tbc1d15 (located in mitochondrion (part of liver)) [high throughput direct assay: PMID 14651853]
- Tbc1d15 (located in mitochondrion (part of metanephros)) [high throughput direct assay: PMID 14651853]